Regulated entity: MET
Type: protein
Organism: Homo sapiens
Identifier: P08581
Protein name: Hepatocyte growth factor receptor

Curated causal relations that act on it:
- GNA12 (Guanine nucleotide-binding protein subunit alpha-12) up-regulates the activity of MET (indirect).
  Evidence (PMID 25965999; Homo sapiens, Hep-G2 cell): All of these results indicate that increased levels of Gα12 causes the induction of c-Met by deregulating miR-122.
- HGF (Hepatocyte growth factor) up-regulates the activity of MET by binding.
  Evidence (PMID 33905375; Homo sapiens, pancreatic cancer cell line): ICAF mediator Hgf promotes PDAC and CRC metastatic tumor growth. Hgf promotes tumor cell proliferation through Met receptor.
  Evidence (PMID 37450419; in vitro): Activation of MET by HGF. MET and HGF form the asymmetric 2 : 2 complex. The dimeric METundergoes autophosphorylation and activates downstream signaling pathways, leading to cellular responses
- HGF (Hepatocyte growth factor) up-regulates MET by binding.
  Evidence (PMID 8380735; Homo sapiens): Hgf is the ligand for p190met, the receptor tyrosine kinase encoded by the met proto-oncogene.
- MET (Hepatocyte growth factor receptor) up-regulates MET by phosphorylation at Tyr1235 (DMYDKEYySVHNKTG), Tyr1234 (RDMYDKEyYSVHNKT).
  Evidence (PMID 8302603; Homo sapiens): Previous work has shown that autophosphorylation of p190met enhances its enzymatic activity and that the major phosphorylation site is tyr1235, located in the catalytic domainonly the replacement of both tyr1234 and tyr1235 yielded a mutant which completely lost the ability to be activated by autophosphorylation
- MACC1 (Metastasis-associated in colon cancer protein 1) increases the expression of MET by transcriptional regulation.
  Evidence (PMID 19098908; Homo sapiens, SW-480 cell): Human colon carcinoma SW480 cells express virtually no MACC1. MACC1 cDNA transfection led not only to strong increases in MACC1 mRNA expression (Fig. 3a), but also to a 40-fold upregulation of the HGF receptor MET mRNA expression (Fig. 3b). This was confirmed on the protein level
- PAX3-FOXO1 (fusion protein) increases the expression of MET by transcriptional regulation.
  Evidence (PMID 25211658; Homo sapiens): Several deregulated signalling pathways enhance cell growth by modulating cell-cycle regulatory factors in RMS. The most frequently affected signalling pathways include the insulin-like growth factor (IGF), fibroblast growth factor (FGF), hepatocyte growth factor, and platelet-derived growth factor. In ARMS, PAX-FOXO1 activates these pathways by transcriptional activation of receptor genes including IGFR1, FGFR4, MET (c-Met), and PDGFRA.
- PAX7-FOXO1 (fusion protein) increases the expression of MET by transcriptional regulation.
  Evidence (PMID 25211658; Homo sapiens): Several deregulated signalling pathways enhance cell growth by modulating cell-cycle regulatory factors in RMS. The most frequently affected signalling pathways include the insulin-like growth factor (IGF), fibroblast growth factor (FGF), hepatocyte growth factor, and platelet-derived growth factor. In ARMS, PAX-FOXO1 activates these pathways by transcriptional activation of receptor genes including IGFR1, FGFR4, MET (c-Met), and PDGFRA.
- RELA (Transcription factor p65) up-regulates the quantity of MET by transcriptional regulation.
  Evidence (PMID 19530226; Mus musculus, HEPA 1-6 cell): Together, these results indicate that the Met gene is a direct target of NFkappaB and that Met participates in NFkappaB-mediated cell survival.
- SP1 (Transcription factor Sp1) increases the expression of MET by transcriptional regulation.
  Evidence (PMID 9223667; Mus musculus): Furthermore, in transient cotransfection assays, overexpression of Sp1 and/or Sp3 stimulated HGF promoter activity independently and additively through binding to the Sp1 binding site in the HGF gene promoter region.
- HOTAIR (non-coding RNA) down-regulates MET (indirect).
  Evidence (PMID 32650779; Homo sapiens): LncRNA HOTAIR overexpression induced downregulation of c-Met signaling promotes hybrid epithelial/mesenchymal phenotype in hepatocellular carcinoma cells
- 2-[4-[3-(6-quinolinylmethyl)-5-triazolo[4,5-b]pyrazinyl]-1-pyrazolyl]ethanol (chemical) down-regulates MET by chemical inhibition.
  Evidence (Other; Homo sapiens; Selleck)
- 6-[difluoro-[6-(1-methyl-4-pyrazolyl)-[1,2,4]triazolo[4,3-b]pyridazin-3-yl]methyl]quinoline (chemical) down-regulates MET by chemical inhibition.
  Evidence (Other; Homo sapiens; Selleck)
- AMG 458 (chemical) down-regulates MET by chemical inhibition.
  Evidence (Other; Homo sapiens; Selleck)
- AMG-208 (chemical) down-regulates MET by chemical inhibition.
  Evidence (Other; Homo sapiens; Selleck)
- BMS 794833 (chemical) down-regulates MET by chemical inhibition.
  Evidence (Other; Homo sapiens; Selleck)
- LSM-1131 (chemical) down-regulates MET by chemical inhibition.
  Evidence (Other; Homo sapiens; Selleck)
- MK-2461 (chemical) down-regulates MET by chemical inhibition.
  Evidence (Other; Homo sapiens; Selleck)
- N-[4-[(2-amino-3-chloro-4-pyridinyl)oxy]-3-fluorophenyl]-4-ethoxy-1-(4-fluorophenyl)-2-oxo-3-pyridinecarboxamide (chemical) down-regulates MET by chemical inhibition.
  Evidence (Other; Homo sapiens; Selleck)
- N-[[3-fluoro-4-[[2-(1-methyl-4-imidazolyl)-7-thieno[3,2-b]pyridinyl]oxy]anilino]-sulfanylidenemethyl]-2-phenylacetamide (chemical) down-regulates MET by chemical inhibition.
  Evidence (Other; Homo sapiens; Selleck)
- N1'-[3-fluoro-4-[[6-methoxy-7-[3-(4-morpholinyl)propoxy]-4-quinolinyl]oxy]phenyl]-N1-(4-fluorophenyl)cyclopropane-1,1-dicarboxamide (chemical) down-regulates MET by chemical inhibition.
  Evidence (PMID 21697284; Homo sapiens, leukemia cell): Cocrystallization of the met kinase domain in complex with nvp-bvu972 revealed a key role for y1230 in binding of nvp-bvu972, as previously reported for multiple other selective met inhibitors.
- N1'-[3-fluoro-4-[[6-methoxy-7-[3-(4-morpholinyl)propoxy]-4-quinolinyl]oxy]phenyl]-N1-(4-fluorophenyl)cyclopropane-1,1-dicarboxamide (chemical) down-regulates the activity of MET by chemical inhibition.
  Evidence (PMID 22037378; in vitro): Our data set represents the most detailed comprehensive assessment of the reactivity of known and clinical kinase inhibitors across the kinome published to date.   The data also show that for at least 15 of the 27 kinases that are the primary, intended targets for the compounds tested and that are represented in the assay panel, selective inhibitors, as assessed by both absolute selectivity across the kinome and selectivity relative to the primary target, are among the 72 tested here.
- NVP-BVU972 (chemical) down-regulates MET by chemical inhibition.
  Evidence (Other; Homo sapiens; Selleck)
- PHA-665752 (chemical) down-regulates the activity of MET by chemical inhibition.
  Evidence (PMID 22037378; in vitro): Our data set represents the most detailed comprehensive assessment of the reactivity of known and clinical kinase inhibitors across the kinome published to date.   The data also show that for at least 15 of the 27 kinases that are the primary, intended targets for the compounds tested and that are represented in the assay panel, selective inhibitors, as assessed by both absolute selectivity across the kinome and selectivity relative to the primary target, are among the 72 tested here.
- PHA-665752 (chemical) down-regulates MET by chemical inhibition.
  Evidence (Other; Homo sapiens; Selleck)
- SGX-523 (chemical) down-regulates the activity of MET by chemical inhibition.
  Evidence (PMID 22037378; in vitro): Our data set represents the most detailed comprehensive assessment of the reactivity of known and clinical kinase inhibitors across the kinome published to date.   The data also show that for at least 15 of the 27 kinases that are the primary, intended targets for the compounds tested and that are represented in the assay panel, selective inhibitors, as assessed by both absolute selectivity across the kinome and selectivity relative to the primary target, are among the 72 tested here.
- SGX-523 (chemical) down-regulates MET by chemical inhibition.
  Evidence (Other; Homo sapiens; Selleck)
- SU11274 (chemical) down-regulates MET by chemical inhibition.
  Evidence (Other; Homo sapiens; Selleck)
- cabozantinib (chemical) down-regulates MET by chemical inhibition.
  Evidence (Other; Homo sapiens; Selleck)
- crizotinib (chemical) down-regulates MET by chemical inhibition.
  Evidence (Other; Homo sapiens; Selleck)
- crizotinib (chemical) down-regulates the activity of MET by chemical inhibition.
  Evidence (PMID 22037378; in vitro): Our data set represents the most detailed comprehensive assessment of the reactivity of known and clinical kinase inhibitors across the kinome published to date.   The data also show that for at least 15 of the 27 kinases that are the primary, intended targets for the compounds tested and that are represented in the assay panel, selective inhibitors, as assessed by both absolute selectivity across the kinome and selectivity relative to the primary target, are among the 72 tested here.
- PTPN1 (Tyrosine-protein phosphatase non-receptor type 1) down-regulates MET by dephosphorylation at Tyr1234 (RDMYDKEyYSVHNKT), Tyr1235 (DMYDKEYySVHNKTG).
  Evidence (PMID 18819921; Homo sapiens): Using substrate trapping mutants of ptp1b or tcptp, we have demonstrated that both phosphatases interact with met and that these interactions require phosphorylation of twin tyrosines (tyr-1234/1235) in the activation loop of the met kinase domain. We demonstrate that phosphorylation of tyr-1234/1235 in the activation loop of the met receptor is elevated in the absence of either ptp1b or tcptp and further elevated upon loss of both phosphatases. This enhanced phosphorylation of met corresponds to enhanced biological activity and cellular invasion.
  Evidence (PMID 16537444; Homo sapiens): Using substrate trapping mutants of ptp1b or tcptp, we have demonstrated that both phosphatases interact with met and that these interactions require phosphorylation of twin tyrosines (tyr-1234/1235) in the activation loop of the met kinase domain. We demonstrate that phosphorylation of tyr-1234/1235 in the activation loop of the met receptor is elevated in the absence of either ptp1b or tcptp and further elevated upon loss of both phosphatases. This enhanced phosphorylation of met corresponds to enhanced biological activity and cellular invasion.
- PTPN1 (Tyrosine-protein phosphatase non-receptor type 1) down-regulates the activity of MET by dephosphorylation at Tyr1234 (RDMYDKEyYSVHNKT), Tyr1235 (DMYDKEYySVHNKTG).
  Evidence (PMID 29920310; Homo sapiens): It has been reported that the protein tyrosine phosphatase PTP1B could inactivate MET by direct dephosphorylation of Tyr 1234 and 1235 in its activation loop, and that this dephosphorylation takes place in peri-nuclear region of the cell [ xref ].
  Evidence (PMID 18819921; Homo sapiens): Using substrate trapping mutants of PTP1B or TCPTP, we have demonstrated that both phosphatases interact with Met and that these interactions require phosphorylation of twin tyrosines (Tyr-1234/1235) in the activation loop of the Met kinase domain. Using small interfering RNA against PTP1B and TCPTP, we demonstrate that phosphorylation of Tyr-1234/1235 in the activation loop of the Met receptor is elevated in the absence of either PTP1B or TCPTP and further elevated upon loss of both phosphatases.
- PTPN2 (Tyrosine-protein phosphatase non-receptor type 2) down-regulates MET by dephosphorylation at Tyr1235 (DMYDKEYySVHNKTG), Tyr1234 (RDMYDKEyYSVHNKT).
  Evidence (PMID 18819921; Homo sapiens): We have identified ptp1b and tcptp as negative regulators of the hepatocyte growth factor receptor, the met receptor-tyrosine kinase. In vivo, loss of ptp1b or tcptp enhances hepatocyte growth factor-mediated phosphorylation of met.
- PTPN2 (Tyrosine-protein phosphatase non-receptor type 2) down-regulates the activity of MET by dephosphorylation at Tyr1235 (DMYDKEYySVHNKTG), Tyr1234 (RDMYDKEyYSVHNKT).
  Evidence (PMID 18819921; Homo sapiens): Using substrate trapping mutants of PTP1B or TCPTP, we have demonstrated that both phosphatases interact with Met and that these interactions require phosphorylation of twin tyrosines (Tyr-1234/1235) in the activation loop of the Met kinase domain. Using small interfering RNA against PTP1B and TCPTP, we demonstrate that phosphorylation of Tyr-1234/1235 in the activation loop of the Met receptor is elevated in the absence of either PTP1B or TCPTP and further elevated upon loss of both phosphatases.
- PTPRB (Receptor-type tyrosine-protein phosphatase beta) down-regulates MET by dephosphorylation at Tyr1356 (YVHVNATyVNVKCVA).
  Evidence (PMID 21454675; Homo sapiens): Receptor-type protein tyrosine phosphatase beta (rptp-beta) directly dephosphorylates and regulates hepatocyte growth factor receptor (hgfr/met) function.
  Evidence (PMID 16101282; Homo sapiens): Ptp1b and shp-2 are bound to the c-met receptor to control its activity. Although the binding of ptp1b increases when there is a decrease in c-met activation and acts as a negative regulator of the receptor, the increased binding and phosphorylation of shp-2 coincide with maximal stimulation of c-met, acting as a positive regulator.
- PTPRB (Receptor-type tyrosine-protein phosphatase beta) down-regulates the activity of MET by dephosphorylation at Tyr1356 (YVHVNATyVNVKCVA).
  Evidence (PMID 21454675; Homo sapiens): Receptor-type protein tyrosine phosphatase beta (RPTP-beta) directly dephosphorylates and regulates hepatocyte growth factor receptor (HGFR/Met) function. Expression of RPTP-β in primary human keratinocytes reduces both basal and HGF-induced Met phosphorylation at tyrosine 1356 and inhibits downstream MEK1/2 and Erk activation
- PTPRG (Receptor-type tyrosine-protein phosphatase gamma) down-regulates the activity of MET by dephosphorylation at Tyr1003 (VSNESVDyRATFPED).
  Evidence (PMID 25624455; in vitro): PTPRG activation by the P1-WD peptide affected the tyrosine phosphorylation of several signaling molecules. Data analysis identified 31 molecules whose phosphorylation was modified in a statistically significant manner (Table I). inhibition of ABL1, BMX, BTK, DAB1, ITGB1, JAK2, KDR, KIT, LIMK1, MET, PDGFRB, SHC1, and VCL correlates with tyrosine dephosphorylation. In contrast, SRC inhibition correlates with hyperphosphorylation of the inhibitory Tyr530 residue and with dephosphorylation of the activatory Tyr419. Moreover, CDK2 and CTTN inhibition correlates with a hyperphosphorylation of the inhibitory Tyr15 and Tyr470, respectively. In contrast, a subgroup of 13 proteins, including BLNK, DOK2, ERBB2, GRIN2B, INSR, PDGFRA, PRKCD, PXN, STAT1, STAT2, STAT3, STAT5A, and ZAP70, appears to be activated by PTPRG activity.
- PTPRJ (Receptor-type tyrosine-protein phosphatase eta) down-regulates MET by dephosphorylation at Tyr1365 (NVKCVAPyPSLLSSE).
  Evidence (PMID 12475979; Homo sapiens, breast cancer cell, lung cancer cell): Hepatocyte growth factor receptor tyrosine kinase met is a substrate of the receptor protein-tyrosine phosphatase dep-1
- PTPRJ (Receptor-type tyrosine-protein phosphatase eta) down-regulates the activity of MET by dephosphorylation at Tyr1365 (NVKCVAPyPSLLSSE), Tyr1349 (STFIGEHyVHVNATY).
  Evidence (PMID 12475979; Homo sapiens, HEK-293 cell): When co-expressed in 293 cells, the full-length substrate-trapping mutant form of DEP-1 formed a stable complex with the chimeric receptor colony stimulating factor 1 (CSF)-Met and wild type DEP-1 dephosphorylated CSF-Met. Furthermore, we observed that DEP-1 preferentially dephosphorylated a Gab1 binding site (Tyr(1349)) and a COOH-terminal tyrosine implicated in morphogenesis (Tyr(1365)),
- USP8 (Ubiquitin carboxyl-terminal hydrolase 8) down-regulates the quantity of MET by destabilization.
  Evidence (PMID 16520378; Homo sapiens, HeLa cell): Degradation of acutely stimulated receptor tyrosine kinases, epidermal growth factor receptor and Met, is strongly inhibited in UBPY knockdown cells suggesting that UBPY function is essential for growth factor receptor down-regulation.
- PRKCA (Protein kinase C alpha type) down-regulates MET by phosphorylation at Ser985 (PHLDRLVsARSVSPT).
  Evidence (PMID 8294430; Homo sapiens): These data show that phosphorylation of ser985 is a key mechanism for the negative regulation of hgf/sf receptor.
- MECP2 (Methyl-CpG-binding protein 2) represses the expression of MET by post transcriptional regulation.
  Evidence (PMID 24150225; Homo sapiens, HEK-293 cell): MeCP2 binding enhances MET expression in the presence of the rs1858830 C allele, but MET transcription is attenuated by RTT-specific mutations in MeCP2
- hsa-miR-122-5p (microRNA) represses the expression of MET by post transcriptional regulation.
  Evidence (PMID 25965999; Homo sapiens, Hep-G2 cell): These results show that miR-122 directly inhibits c-Met translation by targeting the 3'UTR region.
- FOXP2 (Forkhead box protein P2) represses the expression of MET by transcriptional regulation.
  Evidence (PMID 21832174; Homo sapiens, neural stem cell): FOXP2 binds directly to the 5' regulatory region of MET, and overexpression of FOXP2 results in transcriptional repression of MET. The expression of MET in restricted human neocortical regions, and its regulation in part by FOXP2, is consistent with genetic evidence for MET contributing to ASD risk.
- NME1 (Nucleoside diphosphate kinase A) represses the expression of MET by transcriptional regulation (indirect).
  Evidence (PMID 17671192; Homo sapiens, MDA-MB-435 cell): To elucidate the molecular mechanism of Nm23-H1 motility suppression, expression microarray analysis of an MDA-MB-435 cancer cell line overexpressing wild-type Nm23-H1 was done and cross-compared with expression profiles from lines expressing the P96S and S120G mutants. Nine genes, MET, PTN, SMO, FZD1, L1CAM, MMP2, NETO2, CTGF, and EDG2, were down-regulated by wild-type but not by mutant Nm23-H1 expression.
- CBL (E3 ubiquitin-protein ligase CBL) destabilizes MET by ubiquitination.
  Evidence (PMID 19450681; Homo sapiens): Tyrosine y1001, which when phosphorylated upon met activation, is involved in cbl recruitment, allowing receptor ubiquitination and down regulation